MNXR107144: R01723

Reaction: diphosphate (MNXM11) + AMP (MNXM728294) + N-nicotinoylglycine (MNXM8921) = nicotinate (MNXM274) + glycine (MNXM29) + ATP (MNXM3)
Mass and charge balanced.
Compounds:
- diphosphate (MNXM11; chebi:33019), HO7P2, charge -3, SMILES [H]OP(=O)([O-])OP(=O)([O-])[O-]
- AMP (MNXM728294; chebi:456215), C10H12N5O7P, charge -2, SMILES NC1=NC=NC2=C1N=CN2[C@@H]1O[C@H](COP(=O)([O-])[O-])[C@@H](O)[C@H]1O
- N-nicotinoylglycine (MNXM8921; chebi:7563), C8H8N2O3, charge 0, SMILES O=C(O)CNC(=O)C1=CN=CC=C1
- nicotinate (MNXM274; chebi:32544), C6H4NO2, charge -1, SMILES O=C([O-])C1=CN=CC=C1
- glycine (MNXM29; chebi:57305), C2H5NO2, charge 0, SMILES [NH3+]CC(=O)[O-]
- ATP (MNXM3; chebi:30616), C10H12N5O13P3, charge -4, SMILES NC1=NC=NC2=C1N=CN2[C@@H]1O[C@H](COP(=O)([O-])OP(=O)([O-])OP(=O)([O-])[O-])[C@@H](O)[C@H]1O

The same reaction in each source database:
- KEGG R01723: Nicotinate + Glycine + ATP <=> Nicotinurate + AMP + Diphosphate
- ModelSEED rxn11953 (R01723): ATP + Glycine + Niacin = PPi + AMP + 2 H+ + Nicotinurate
